Protein: LRP2 (LDL receptor related protein 2)
Species: Homo sapiens
Database: PhosphoSitePlus regulatory sites
Protein type: Membrane protein, integral; Motility/polarity/chemotaxis; Receptor, misc.
UniProt: P98164

Modified sites with a known effect (6):
- T4478 phosphorylation: SENGNGVtFRSGADL | function: receptor internalization, altered; receptor recycling, altered | PMID 17555532
- S4527 phosphorylation: IFENPMYsARDSAVK | function: receptor internalization, altered; receptor recycling, altered | PMID 17555532
- S4587 phosphorylation: WNLFKRKsKQTTNFE | function: receptor internalization, altered; receptor recycling, altered | PMID 17555532
- S4616 phosphorylation: VAATPPPsPSLPAKP | function: receptor internalization, altered; receptor recycling, altered | PMID 17555532
- S4627 phosphorylation: PAKPKPPsRRDPTPT | function: receptor internalization, altered; receptor recycling, altered | PMID 17555532
- T4641 phosphorylation: TYSATEDtFKDTANL | function: receptor internalization, altered; receptor recycling, altered | PMID 17555532
